# NPFF2 receptor
Class: G protein-coupled receptor
Family: Neuropeptide FF/neuropeptide AF receptors
Genes: human NPFFR2; mouse Npffr2; rat Npffr2

Ligands:
- Endogenous: neuropeptide FF [NPFF|Npff|Npff] (agonist, full agonist; pKi 9.7; human; PMID 12421602, 11325787)
- 1DMe (agonist, full agonist; pKi 8.5-9.7; human; PMID 11024015, 12242085, 12421602)
- AC263093 (agonist, full agonist, selective; pEC50 5.2-5.9; human; PMID 20354177)
- EFWSLAAPQRF-NH2 (agonist, full agonist; pKi 9.6; human; PMID 12242085)
- RFRP-3 [NPVF] (agonist, full agonist; pKi 7.8; human; PMID 12242085, 12421602)
- Y-RFRP-3 (agonist, full agonist; pKi 8.0; human; PMID 12242085, 12421602)
- [125I]EYF (agonist, full agonist; pKd 10.2; human; PMID 12242085)
- [125I]NPFF (agonist, full agonist; human; PMID 17011599)
- [3H]EYF (agonist, full agonist; pKd 9.3; human; PMID 19682524)
- dNPA (agonist, full agonist, selective; pKi 10.6; human; PMID 16129413)
- pancreatic polypeptide [ppy] (agonist, full agonist; pKi 8.1-8.2; human; PMID 11024015, 11325787)
- BIBP3226 (antagonist; pKi 5.9-7.1; human; PMID 11024015, 11325787)
- MES304 (antagonist; pKi 7.5; human; PMID 25268943, 38522114)
- RF9 (antagonist; pKi 7.1; human; PMID 16407169)
- compound 16a [PMID: 38522114] (antagonist; pKi 7.6; human; PMID 38522114)
- compound 46 [PMID: 25268943] (antagonist; pKi 5.8; human; PMID 25268943)
- compound 8b [PMID: 38522114] (antagonist; pKi 5.5; human; PMID 38522114)

Rank order of potency: neuropeptide AF, neuropeptide FF > PrRP-31 > FMRF, QRFP43 (43RFa) > neuropeptide SF (Human)
Rank order of potency: neuropeptide AF, neuropeptide FF > PrRP-31 > FMRF, QRFP43 (43RFa) > neuropeptide SF (Mouse)
Rank order of potency: neuropeptide AF, neuropeptide FF > PrRP-31 > FMRF, QRFP43 (43RFa) > neuropeptide SF (Rat)